EC 2.1.1.166: 23S rRNA (uridine2552-2'-O)-methyltransferase (BRENDA)
Reaction: S-adenosyl-L-methionine + uridine2552 in 23S rRNA = S-adenosyl-L-homocysteine + 2'-O-methyluridine2552 in 23S rRNA
Class: Transferases > Transferring one-carbon groups > Methyltransferases
Synonyms: 23 S ribosomal RNA methyltransferase, 23S rRNA methyltransferase, FTSJ, FtsJ/RrmJ heat shock protein, FtsJ2, heat shock protein RrmJ, Mj0697, RlmE, RrmJ, Um(2552) 23S ribosomal RNA methyltransferase, Um2552 methyltransferase

Caldas, T.; Binet, E.; Bouloc, P.; Richarme, G. Translational defects of Escherichia coli mutants deficient in the Um(2552) 23S ribosomal RNA methyltransferase RrmJ/FTSJ (2000), Biochem. Biophys. Res. Commun., 271, 714-718.
Organisms: Escherichia coli
Protein: A0A140N5X9
Substrates and products: S-adenosyl-L-methionine + uridine2552 in 23S rRNA -> S-adenosyl-L-homocysteine + 2'-O-methyluridine2552 in 23S rRNA
Cofactors: S-adenosyl-L-methionine
Function: malfunction rrmJ-deficient strain exhibit growth and translational defects compared to the wild-type strain. Growth rates of the rrmJ mutant are decreased at both low and high temperatures. Protein synthesis activity is reduced up to 65% when S30 rrmJ mutant extracts are tested in a coupled in vitro transcription/translation assay. In vitro methylation of these extracts by RrmJ partially restores protein synthesis activity; physiological function the RrmJ-catalyzed methylation of Um2552 in 23S RNA strengthens ribosomal subunit interactions, increases protein synthesis activity, and improves cell growth rates even at non-heat shock temperatures
Variants: rrmJ-deficient strain exhibit growth and translational defects compared to the wild-type strain. Growth rates of the rrmJ mutant are decreased at both low and high temperatures. Protein synthesis activity is reduced up to 65% when S30 rrmJ mutant extracts are tested in a coupled in vitro transcription/translation assay. In vitro methylation of these extracts by RrmJ partially restores protein synthesis activity
Names used: FTSJ; RrmJ; Um(2552) 23S ribosomal RNA methyltransferase; Um2552 methyltransferase

Feder, M.; Pas, J.; Wyrwicz, L.S.; Bujnicki, J.M. Molecular phylogenetics of the RrmJ/fibrillarin superfamily of ribose 2'-O-methyltransferases (2003), Gene, 302, 129-138.
Organisms: Escherichia coli, Methanocaldococcus jannaschii
Crystal structure: identification of a conserved tetrad K-D-K-H in the family of small nucleolar RNA-guided ribose 2'-O-methyltransferases related to fibrillarin. The corresponding functional groups of putative catalytic tetrads of Escherichia coli RrmJ and Methanococcus jannaschii Mj0697 may be superimposed in space. The invariant residues K164 in RrmJ and K179 in Mj0697 are observed in two distinct locations in the primary sequence, suggesting an interesting case of migration of the conserved side chain within the framework of the active site [Escherichia coli, Methanocaldococcus jannaschii]
Names used: FTSJ [Escherichia coli]; Mj0697 [Methanocaldococcus jannaschii]; RrmJ [Escherichia coli]

Widerak, M.; Kern, R.; Malki, A.; Richarme, G. U2552 methylation at the ribosomal A-site is a negative modulator of translational accuracy (2005), Gene, 347, 109-114.
Organisms: Escherichia coli
Protein: A0A140N5X9
Natural substrates and products: S-adenosyl-L-methionine + uridine2552 in 23S rRNA -> S-adenosyl-L-homocysteine + 2'-O-methyluridine2552 in 23S rRNA (U2552 is an ubiquitously methylated residue)
Substrates and products: S-adenosyl-L-methionine + uridine2552 in 23S rRNA -> S-adenosyl-L-homocysteine + 2'-O-methyluridine2552 in 23S rRNA
Cofactors: S-adenosyl-L-methionine
Function: malfunction (lack of U2552 methylation, obtained in rrmJ-deficient mutants, results in a decrease in programmed +1 and -1 translational frameshifing and a decrease in readthrough of UAA and UGA stop codons. The increased translational accuracy of rrmJ-deficient strains suggests that the interaction between aminoacyl-tRNA and U2552 is important for selection of the correct tRNA at the ribosomal A site, and supports the idea that translational accuracy in vivo is optimal rather than maximal, thus pointing to the participation of recoding events in the normal cell physiology)
Variants: lack of U2552 methylation, obtained in rrmJ-deficient mutants, results in a decrease in programmed +1 and -1 translational frameshifing and a decrease in readthrough of UAA and UGA stop codons. The increased translational accuracy of rrmJ-deficient strains suggests that the interaction between aminoacyl-tRNA and U2552 is important for selection of the correct tRNA at the ribosomal A site, and supports the idea that translational accuracy in vivo is optimal rather than maximal, thus pointing to the participation of recoding events in the normal cell physiology
Names used: RrmJ; Um2552 methyltransferase

Ching, Y.P.; Zhou, H.J.; Yuan, J.G.; Qiang, B.Q.; Kung Hf, H.F.; Jin, D.Y. Identification and characterization of FTSJ2, a novel human nucleolar protein homologous to bacterial ribosomal RNA methyltransferase (2002), Genomics, 79, 2-6.
Organisms: Homo sapiens
Protein: MRM2 (Q9UI43)
Localisation: nucleolus
Source tissue: carcinoma cell transcripts are abundant; heart transcripts are abundant; placenta transcripts are abundant; skeletal muscle transcripts are abundant
Subunits: x * 24700, calculated
Molecular weight: 24700 x * 24700, calculated
Names used: FtsJ2

Hager, J.; Staker, B.L.; Jakob, U. Substrate binding analysis of the 23S rRNA methyltransferase RrmJ (2004), J. Bacteriol., 186, 6634-6642.
Organisms: Escherichia coli
Protein: A0A140N5X9
Reaction and mechanism: S-adenosyl-L-methionine + uridine2552 in 23S rRNA = S-adenosyl-L-homocysteine + 2'-O-methyluridine2552 in 23S rRNA (mechanism, based on modeling studies and the structure of the 50S ribosome, a two-step model is proposed where the A loop undocks from the tightly packed 50S ribosomal subunit, allowing RrmJ to gain access to the substrate nucleotide U2552, and where U2552 undergoes base flipping, allowing the enzyme to methylate the 2'-O position of the ribose)
Natural substrates and products: S-adenosyl-L-methionine + uridine2552 in 23S rRNA -> S-adenosyl-L-homocysteine + 2'-O-methyluridine2552 in 23S rRNA (the enzyme is responsible for the 2'-O methylation of the universally conserved U2552 in the A loop of 23S rRNA)
Substrates and products: S-adenosyl-L-methionine + uridine2552 in 23S rRNA -> S-adenosyl-L-homocysteine + 2'-O-methyluridine2552 in 23S rRNA (the isolated unmodified A loop serves as the minimal methylation substrate of wild-type RrmJ in vitro. 50S ribosomal subunits prepared from the rrmJ deletion strain appear to serve as substrates for RrmJ in vitro, while naked 23S rRNA or 40S ribosomal particles that are prepared from the rrmJ deletion strain are not methylated by purified RrmJ. This finding suggests that either the correct folding of the 23S rRNA or additional protein-protein interactions are necessary for the substrate recognition. A positively charged, highly conserved ridge in RrmJ appears to play a significant role in 23S rRNA binding and methylation. A structural model is provided of how the A loop of the 23S rRNA binds to RrmJ. Based on modeling studies and the structure of the 50S ribosome, a two-step model is proposed where the A loop undocks from the tightly packed 50S ribosomal subunit, allowing RrmJ to gain access to the substrate nucleotide U2552, and where U2552 undergoes base flipping, allowing the enzyme to methylate the 2'-O position of the ribose)
Cofactors: S-adenosyl-L-methionine
KM: changes in apparent Km-values for 50S subunit binding in RrmJ mutant proteins
kcat: changes in apparent kcat-values for 50S subunit binding in RrmJ mutant proteins
Function: metabolism (absence of functional RrmJ causes the cellular accumulation of the individual ribosomal subunits at the expense of the functional 70S ribosomes); physiological function (the 23S rRNA modification is critical for ribosome stability)
Variants: D136N (D136N mutant strain accumulates larger amounts of 30S and 50S ribosomal subunits than wild-type strains under nonstringent salt conditions, and has a significant amount of 40S ribosomal particles under stringent salt conditions); D136N (mutation leads to slight decrease in kcat value); D20A (mutation leads to slight decrease in kcat value); F166A (decrease in S-adenosyl-L-methionine binding affinity and/or the presence of a certain amount of an inactive yet stably folded RrmJ mutant species); F37A/L39A (mutant strain shows ribosome profiles that are indistinguishable from wild-type ribosome profile); extensive site-directed mutagenesis of the residues conserved in RrmJ and characterization of the mutant proteins both in vivo and in vitro; Q67A/Y68A (mutant strain shows ribosome profiles that are indistinguishable from wild-type ribosome profile); R32A/R34A (R32A/R34A mutant strain accumulates larger amounts of 30S and 50S ribosomal subunits than wild-type strains under nonstringent salt conditions, and has a significant amount of 40S ribosomal particles under stringent salt conditions)
Names used: 23S rRNA methyltransferase; FTSJ; RrmJ

Caldas, T.; Binet, E.; Bouloc, P.; Costa, A.; Desgres, J.; Tanaka, Y.; Tokuyama, S.; Ochi, K.; Richarme, G. The FtsJ/RrmJ heat shock protein of Escherichia coli is a 23 S ribosomal RNA methyltransferase (2000), J. Biol. Chem., 275, 16414-16419.
Organisms: Escherichia coli
Protein: A0A140N5X9
Substrates and products: S-adenosyl-L-methionine + uridine2552 in 23S rRNA -> S-adenosyl-L-homocysteine + 2'-O-methyluridine2552 in 23S rRNA (identification of the methylated nucleotide as 2'-O-methyluridine 2552, by reverse phase high performance liquid chromatography analysis, boronate affinity chromatography, and hybridization-protection experiments. In vitro, FtsJ does not efficiently methylate ribosomes purified from a strain producing FtsJ, suggesting that these ribosomes are already methylated in vivo by FtsJ. FtsJ is active on ribosomes and on the 50 S ribosomal subunit, but is inactive on free rRNA, suggesting that its natural substrate is ribosomes or a pre-ribosomal ribonucleoprotein particle)
Cofactors: S-adenosyl-L-methionine
Purification: a chimera protein of RrmJ fused to a chitin-binding domain was purified by affinity chromatography on a chitin affinity column
Names used: 23 S ribosomal RNA methyltransferase; FTSJ; FtsJ/RrmJ heat shock protein; RrmJ

Hager, J.; Staker, B.L.; Bugl, H.; Jakob, U. Active site in RrmJ, a heat shock-induced methyltransferase (2002), J. Biol. Chem., 277, 41978-41986.
Organisms: Escherichia coli
Protein: A0A140N5X9
Reaction and mechanism: S-adenosyl-L-methionine + uridine2552 in 23S rRNA = S-adenosyl-L-homocysteine + 2'-O-methyluridine2552 in 23S rRNA a reaction mechanism for the methyltransfer activity of RrmJ is proposed
Natural substrates and products: S-adenosyl-L-methionine + uridine2552 in 23S rRNA; comment, then products: the 2'-O-ribose methylation of the universally conserved base U2552 in the A-loop of the 23 S rRNA S-adenosyl-L-homocysteine + 2'-O-methyluridine2552 in 23S rRNA
Substrates and products: S-adenosyl-L-methionine + uridine2552 in 23S rRNA the 2'-O-ribose methylation of the universally conserved base U2552 in the A-loop of the 23 S rRNA; products: S-adenosyl-L-homocysteine + 2'-O-methyluridine2552 in 23S rRNA; S-adenosyl-L-methionine + uridine2552 in 23S rRNA the 2'-O-ribose methylation of the universally conserved base U2552 in the A-loop of the 23 S rRNA. The active site of RrmJ appears to be formed by a catalytic triad consisting of two lysine residues, Lys-38 and Lys-164, and the negatively charged residue Asp-124. Another highly conserved residue, Glu-199, that is present in the active site of RrmJ and VP39 appears to play only a minor role in the methyltransfer reaction in vivo. A reaction mechanism for the methyltransfer activity of RrmJ is proposed; products: S-adenosyl-L-homocysteine + 2'-O-methyluridine2552 in 23S rRNA
Cofactors: S-adenosyl-L-methionine
Function: malfunction absence of this methylation, which occurs late in the maturation process of the ribosome, appears to cause the destabilization and premature dissociation of the 50 S ribosomal subunit
Variants: D124A the mutant D124A is unable to rescue the growth defect of the rrmJ deletion strain, indicating that this mutation causes the inactivation of RrmJ in vivo; D83A the mutant D83A is unable to rescue the growth defect of the rrmJ deletion strain, indicating that this mutation causes the inactivation of RrmJ in vivo; E199A the RrmJ deletion strains expressing the E199A variant protein shows only slight growth defects, indicating that the residue is not as important in the catalytic mechanism; K164A the mutant D83A is unable to rescue the growth defect of the rrmJ deletion strain, indicating that this mutation causes the inactivation of RrmJ in vivo; K38A the mutant D83A is unable to rescue the growth defect of the rrmJ deletion strain, indicating that this mutation causes the inactivation of RrmJ in vivo; Y201A the RrmJ deletion strains expressing the Y201A variant protein shows only slight growth defects, indicating that the residue is not as important in the catalytic mechanism
Temperature optimum: 55
Names used: FTSJ; heat shock protein RrmJ
KM (mM): apparent Km values for 50S ribosomal subunits. The apparent Km value for 23S rRNA within 50S ribosomal subunits is 0.0008 mM at 37°C; 0.0037 S-adenosyl-L-methionine pH 7.5, 37°C
Temperature Range [°C]: 50 60 50°C: about 75% of maximal activity, 60°C: about 95% of maximal activity
Temperature Stability [°C]: RrmJ is a thermostable heat shock protein
kcat (1/s): the apparent kcat value for 23 S rRNA within 50S ribosomal subunits is 0.001/sec mM at 37°C; 0.001 S-adenosyl-L-methionine pH 7.5, 37°C

Bügl, H.; Fauman, E.B.; Staker, B.L.; Zheng, F.; Kushner, S.R.; Saper, M.A.; Bardwell, J.C.; Jakob, U. RNA methylation under heat shock control (2000), Mol. Cell, 6, 349-360.
Organisms: Escherichia coli
Protein: A0A140N5X9
Natural substrates and products: S-adenosyl-L-methionine + uridine2552 in 23S rRNA -> S-adenosyl-L-homocysteine + 2'-O-methyluridine2552 in 23S rRNA (in vivo methylation of 23S rRNA by FtsJ goes to near completion)
Substrates and products: S-adenosyl-L-methionine + uridine2552 in 23S rRNA -> S-adenosyl-L-homocysteine + 2'-O-methyluridine2552 in 23S rRNA
Cofactors: S-adenosyl-L-methionine (tightly bound)
Function: malfunction (null mutations in ftsJ show a dramatically altered ribosome profile, a severe growth disadvantage, and a temperature-sensitive phenotype)
pH optimum: 7.5 (assay at)
Temperature optimum: 37 °C (assay at)
Crystal structure: crystal structure of the FtsJ protein at 1.5 A resolution in complex with its cofactor S-adenosyl-L-methionine
Names used: FTSJ

Hwang, J.; Inouye, M. Interaction of an essential Escherichia coli GTPase, Der, with the 50S ribosome via the KH-like domain (2010), J. Bacteriol., 192, 2277-2283.
Organisms: Escherichia coli
Protein: gene rrmJ
Natural substrates and products: S-adenosyl-L-methionine + uridine2552 in 23S rRNA -> S-adenosyl-L-homocysteine + 2'-O-methyluridine2552 in 23S rRNA (rrmJ gene encodes a methyltransferase that modifies the U2552 residue of 23S rRNA)
Substrates and products: S-adenosyl-L-methionine + uridine2552 in 23S rRNA -> S-adenosyl-L-homocysteine + 2'-O-methyluridine2552 in 23S rRNA
Cofactors: S-adenosyl-L-methionine
Function: malfunction (rrmJ gene deletion causes a severe growth defect and accumulation of aberrant 50S ribosomal subunits in DELTArrmJ. Overexpression of GTPase Der suppresses growth impairment, effects of several Der mutants, overview. In a rrmJ deletion strain, two GTPase domains of Der regulate its association with 50S subunit via the KH-like domain. Phenotypes, overview)
Variants: generation of a DELTArrmJ deletion strain
Names used: RrmJ

Arai, T.; Ishiguro, K.; Kimura, S.; Sakaguchi, Y.; Suzuki, T.; Suzuki, T. Single methylation of 23S rRNA triggers late steps of 50S ribosomal subunit assembly (2015), Proc. Natl. Acad. Sci. USA, 112, E4707-E4716.
Organisms: Escherichia coli, Escherichia coli BW25113
Natural substrates and products: S-adenosyl-L-methionine + uridine2552 in 23S rRNA -> S-adenosyl-L-homocysteine + 2'-O-methyluridine2552 in 23S rRNA [Escherichia coli, Escherichia coli BW25113]
Function: malfunction (enzyme deletion results in slow growth and accumulation of the 45S particle) [Escherichia coli]; physiological function (the enzyme is an assembly factor that acts at a late step of 50S formation) [Escherichia coli]
Names used: FTSJ [Escherichia coli]; RlmE [Escherichia coli]; RrmJ [Escherichia coli]

Ishiguro, K.; Arai, T.; Suzuki, T. Depletion of S-adenosylmethionine impacts on ribosome biogenesis through hypomodification of a single rRNA methylation (2019), Nucleic Acids Res., 47, 4226-4239 .
Organisms: Escherichia coli, Escherichia coli BW25113
Function: physiological function (in an Escherichia coli strain lacking SAH nucleosidase Mtn, in which cellular SAM is down-regulated, hypomodification of several methylation sites is observed, including 2'-O-methylation at position 2552 (Um2552) of 23S rRNA. There is a severe growth defect of the strain with significant accumulation of 45S ribosomal precursor harboring 23S rRNA with hypomodified Um2552. The growth defect is partially restored by overexpression of SAM-dependent methyltransferase RlmE) [Escherichia coli]
Names used: RlmE [Escherichia coli]

Wang, W.; Li, W.; Ge, X.; Yan, K.; Mandava, C.S.; Sanyal, S.; Gao, N. Loss of a single methylation in 23S rRNA delays 50S assembly at multiple late stages and impairs translation initiation and elongation (2020), Proc. Natl. Acad. Sci. USA, 117, 15609-15619.
Organisms: Escherichia coli, Escherichia coli BW25113, Escherichia coli K12
Protein: rlmE (P0C0R7) [Escherichia coli, Escherichia coli BW25113, Escherichia coli K12]
Natural substrates and products: S-adenosyl-L-methionine + uridine2552 in 23S rRNA -> S-adenosyl-L-homocysteine + 2'-O-methyluridine2552 in 23S rRNA [Escherichia coli, Escherichia coli BW25113, Escherichia coli K12]
Cofactors: S-adenosyl-L-methionine [Escherichia coli]
Function: malfunction (absence of RrmJ activity results in severe growth defect and marked accumulation of pre50S assembly intermediates. Absence of the 2'-O-methylation of U2552, the assembly of the 50S subunit is delayed at multiple late stages. Loss of this methylation also results in compromised translation activities, particularly in the initiation and the elongation steps. Immature large subunits from the DELTArrmJ strain are highly sensitive to Mg2+ depletion. A certain level of Mg2+ is essential for the structural integrity of large ribonucleoprotein complexes, such as the ribosome. DELTArrmJ 70S ribosomes are defective in initiation and elongation of protein synthesis. Phenotype, overview) [Escherichia coli]; physiological function (ribosome biogenesis is a complex process, and dozens of factors are required to facilitate and regulate the subunit assembly in bacteria. The 2'-O-methylation of U2552 in 23S rRNA by methyltransferase RrmJ is a crucial step in late-stage assembly of the 50S subunit, overview) [Escherichia coli]
Variants: generation of Escherichia coli mutant strain BW25113 DELTArrmJ in which the rrmJ gene is substituted by the kanamycin resistance gene. Mg2+-sensitivity is detected in DELTArrmJ cells at 10.5 mM Mg2+. Analysis of a set of late-stage pre50S particles isolated from an Escherichia coli strain DELTArrmJ. Apart from the absence of L16, L35, and L36, major structural differences between these intermediates and the mature 50S subunit are clustered near the peptidyl transferase center, such as H38, H68-71, and H89-93. The ribosomal A-loop of the mature 50S subunit from DELTArrmJ strain displays large local flexibility on nucleotides next to unmethylated U2552. The DELTArrmJ 50S subunit is only 50% active and two times slower than wild-type 50S subunit in rapid subunit association. While the DELTArrmJ 70S ribosomes show no defect in peptide bond formation, peptide release, and ribosome recycling, they translocate with 20% slower rate than wild-type ribosomes in each round of elongation. These defects amplify during synthesis of the full-length proteins and cause overall defect in protein synthesis. The extremely low Mg2+ is able to cause irreversible structural distortions and activity reduction of peptidyl transferase. These 45S particles might be disrupted by low Mg2+ exposure. DELTArrmJ cells exhibit a marked accumulation of 50S fractions compared with wild-type cells at 10.5 mM Mg2+. At 0.5 mM Mg2+, a concentration sufficient to convert all 70S ribosomes into subunits, a 45S peak appears in the sedimentation profile of DELTArrmJ cells [Escherichia coli]
pH optimum: 7.5 (assay at) [Escherichia coli]
Temperature optimum: 30 °C (assay at) [Escherichia coli]
Names used: FTSJ [Escherichia coli]; RlmE [Escherichia coli]; RrmJ [Escherichia coli]